Caption: Scheme of trafficking pathways used by PyV for the movement towards the cell nucleus. Virions are internalized through lipid raft domains into smooth, often caveolin-positive, monopinocytic vesicles. These vesicles then fuse with early endosomes, and endosomal acidic pH is (in contrast to SV40) necessary for efficient PyV trafficking. Virus uptake is accompanied with protein tyrosine kinase signaling (our unpublished observation) and with a transient reorganization of the actin network (). Further movement of the virus is directed into the recycling endosomes, as we proved by FRET between PyV VP1 and transferrin or between PyV VP1 and Rab11 GTPase. Significant colocalization of VP1 with the BiP marker was observed previously () and suggests that PyV can be transported to the ER. However, in contrast to cholera toxin, or to SV40, the PyV route into the ER is independent of COPI vesicles (). We also detected direct fusions of virus-carrying monopinocytic vesicles with the ER on ultrathin cell sections (); therefore, both routes to the ER (the one from recycling endosomes and the direct one from monopinocytic vesicles) are considered alternative routes. The possibility that “successful” virions escape from early endosomes into the cytosol (as a result of conformation changes induced by acidic pH) still cannot be ruled out. The trafficking pathway leading to the ER via recycling endosomes would then represent a cell defense mechanism. We have shown previously () that only a few viral genomes reach the nucleus, while a substantial amount is directed to the ER-associated degradation pathway. It is conceivable that PyV misuses this pathway, like some bacterial toxins (), counting upon an escape of several viral genomes into the nucleus prior to their degradation in the cytoplasm. Black arrows, experimentally proved routes; dotted arrows, possible alternative routes. NPC, nuclear pore complex.
Paper: Mouse Polyomavirus Enters Early Endosomes, Requires Their Acidic pH for Productive Infection, and Meets Transferrin Cargo in Rab11-Positive Endosomes. David Liebl, et al. J Virol. 2006 May;80(9):4610-4622. PMC1472029, F9
Pathway figure: Scheme of trafficking pathways used by PyV for the movement towards the cell nucleus
